INPP5E
Organism: Homo sapiens
Identifier: Q9NRR6
Protein name: Phosphatidylinositol polyphosphate 5-phosphatase type IV

Regulation collected from pathway and interaction resources:
ATM (Serine-protein kinase ATM) acts on INPP5E [SPIKE; PMID 17525332]
Binding partners, no direction known: YWHAG [HINT, HPRD; PMID 33961781, 35271311, 36931259, 15324660]; YWHAH [HINT, IntAct; PMID 33961781, 35271311, 36931259]

Intercellular roles and location: intracellular, plasma membrane, receptor, transmembrane